Retinoblastoma gene in cancer
Bos taurus pathway, WikiPathways WP3206
This pathway was inferred from Homo sapiens pathway WP2446 with a 98.0% conversion rate.
Classified as: disease pathway; cancer pathway; cancer

Describes the role of retinoblastoma (RB) gene in cancer.

Steps of the pathway (the order is not curated; it follows the arrows of the diagram):
1. TP53 -> CDKN1A (transcription/translation)
2. CDKN1A inhibits CDK2:CCNE1 complex
3. CDK2:CCNE1 complex inhibits RB1
4. RB1 stimulates MCM7:RB1 complex
5. RB1 stimulates Rb-E2F complex
6. MCM7:RB1 complex inhibits (RPA1, RPA2, RPA3)
7. ZNF655:RB1 complex inhibits [JNK cascade]
8. [JNK cascade] stimulates [DNA damage response, signal transduction resulting in induction of apoptosis]
9. MYC stimulates CDK2:CCNE1 complex
10. SKP2:RB1 complex inhibits CDKN1B:SKP2 complex (PMID 15469821)
11. CDKN1B:SKP2 complex inhibits CDKN1B
12. CDKN1B inhibits CDK2:CCNE1 complex
13. ABL1:RB1 complex inhibits ABL1 (PMID 8242749)
14. ABL1:RB1 complex inhibits Rb-E2F complex (PMID 7565706)
15. RAF1:RB1 complex inhibits Rb-E2F complex
16. MAPK13 inhibits RB1
17. (MIR29B1, MIR29B2) inhibits CDK6 (PMID 19850741)
18. MDM2:RB1 complex inhibits Rb-E2F complex
19. [growth factor activity] stimulates [MAP kinase activity]
20. [MAP kinase activity] stimulates CDK6:CCND1 complex
21. [MAP kinase activity] stimulates CDK4:CCND1 complex
22. CDK6:CCND1 complex inhibits RB1
23. CDK4:CCND1 complex inhibits RB1
24. HRMT1L1 (PRMT2):RB1 complex stimulates Rb-E2F complex
25. HRMT1L1 (PRMT2):RB1 complex inhibits [G1/S transition of mitotic cell cycle]
26. SUV39H1:TFDP1:E2F1:RB1 complex stimulates [histone H3-K9 methylation]
27. Rb-E2F complex inhibits TFDP1:E2F2 complex
28. TFDP1:E2F2 complex -> (CCNA2, CCNB2) (transcription/translation)
29. TFDP1:E2F2 complex -> (MSH6, PRKDC, BARD1, SMC2, SMC3) (transcription/translation)
30. TFDP1:E2F2 complex -> (PLK4, CDC25B) (transcription/translation)
31. TFDP1:E2F2 complex -> (TOP2A, RRM1) (transcription/translation)
32. TFDP1:E2F2 complex -> (TTK, STMN1) (transcription/translation)
33. TFDP1:E2F2 complex -> (SMARCA2, KIF4A, DCK, HMGB2, RABIF, HLTF, ANLN, HMGB1, FAF1, POLD3, H2AFZ (H2AZ1)) (transcription/translation)
34. TFDP1:E2F2 complex -> CDT1 (transcription/translation) (this step -> E2F1 (transcription/translation))
35. TFDP1:E2F2 complex -> (POLA1, PRIM1, POLE2) (transcription/translation)
36. TFDP1:E2F2 complex -> (CCNE2, CDC25A, CCNE1, CCND3, CDK1, CCDC6, CCNB1) (transcription/translation)
37. TFDP1:E2F2 complex -> (RRM2, DHFR, TYMS, E2F3, TFDP1) (transcription/translation)
38. TFDP1:E2F2 complex -> (MCM6, MCM7, CDC45L, MCM3, MCM4, POLE, ORC1, RPA1, CDK1, CDC7L1, WEE1) (transcription/translation)
39. TFDP1:E2F2 complex -> (RFC4, RFC5, RFC3, CHEK1, SMC1A, MGC159566 (FANCG)) (transcription/translation)
40. (CCNA2, CCNB2) stimulates [regulation of cyclin-dependent protein kinase activity]
41. (CCNA2, CCNB2) stimulates [G2/M transition of mitotic cell cycle]
42. (MSH6, PRKDC, BARD1, SMC2, SMC3) stimulates [DNA repair]
43. (PLK4, CDC25B) stimulates [G2/M transition of mitotic cell cycle]
44. (TOP2A, RRM1) stimulates [DNA replication]
45. (TTK, STMN1) stimulates [mitotic spindle organization]
46. CDT1 stimulates [DNA replication checkpoint]
47. CDT1 stimulates [G1/S transition of mitotic cell cycle]
48. (POLA1, PRIM1, POLE2) stimulates [G1/S transition of mitotic cell cycle]
49. (POLA1, PRIM1, POLE2) stimulates [M/G1 transition of mitotic cell cycle]
50. (CCNE2, CDC25A, CCNE1, CCND3, CDK1, CCDC6, CCNB1) stimulates [regulation of cyclin-dependent protein kinase activity]
51. (CCNE2, CDC25A, CCNE1, CCND3, CDK1, CCDC6, CCNB1) stimulates [G1/S transition of mitotic cell cycle]
52. (RRM2, DHFR, TYMS, E2F3, TFDP1) stimulates [mitotic cell cycle]
53. (RRM2, DHFR, TYMS, E2F3, TFDP1) stimulates [G1/S transition of mitotic cell cycle]
54. (MCM6, MCM7, CDC45L, MCM3, MCM4, POLE, ORC1, RPA1, CDK1, CDC7L1, WEE1) stimulates [G1/S transition of mitotic cell cycle]
55. (MCM6, MCM7, CDC45L, MCM3, MCM4, POLE, ORC1, RPA1, CDK1, CDC7L1, WEE1) stimulates [cell cycle checkpoint]
56. (RFC4, RFC5, RFC3, CHEK1, SMC1A, MGC159566 (FANCG)) stimulates [cell cycle checkpoint]
57. bta-mir-21 (MIR21) inhibits MSH6 (PMID 21078976)
58. bta-mir-21 (MIR21) inhibits E2F1 (PMID 9528081)
59. bta-mir-21 (MIR21) inhibits CDC25A (PMID 18591254)
60. E2F1 stimulates [G1/S transition of mitotic cell cycle]
61. MDM2 inhibits TP53
62. TP53 -> MDM2 (transcription/translation)
63. TP53 inhibits [G1/S transition of mitotic cell cycle]

Also drawn, without a connecting line: TFDP1:E2F1 complex; TFDP1:E2F2 complex; TFDP2:E2F1 complex; TFDP2:E2F2 complex; E2F1:TFDP1:RB1 complex; MDM2:TFDP1:E2F1 complex; RBP1:HDAC1:TFDP1:E2F1:RB1 complex; RBP1:HDAC1:TFDP1:E2F2:RB1 complex; RBP1:HDAC1:TFDP1:E2F3:RB1 complex; RBP1:HDAC1:TFDP2:E2F1:RB1 complex; RBP1:HDAC1:TFDP2:E2F2:RB1 complex; RBP1:HDAC1:TFDP2:E2F3:RB1 complex; SAP30:SIN3A:RBBP7:RBBP4:RBP1:HDAC1:TFDP2:E2F1:RB1 complex; E2F2:TFDP1:RB1 complex; E2F3:TFDP1:RB1 complex; DNMT1:RBP1:HDAC1:TFDP1:E2F1:RB1 complex

Gene products (88): RB1, E2F1, TFDP1, ABL1, RBP1, HDAC1, SKP2, CDKN1B, CDK2, CCNE1, MYC, CCNA2, MDM2, TP53, DNMT1, PRMT2, MCM7, RPA1, SUV39H1, RAF1, MAPK13, CDKN1A, CCNE2, CDC25A, CCND3, CDK1, PLK4, NPAT, CCDC6, CCNB1, CCNB2, MCM6, RFC4, TOP2A, CDC45, MCM3, RFC5, RFC3, MCM4, POLE, POLA1, PRIM1, ORC1, CDT1, SMARCA2, CHEK1, PCNA, MSH6, PRKDC, BARD1, TTK, SMC2, KIF4A, RRM1, RRM2, DHFR, DCK, HMGB2, TYMS, STMN1, RABIF, HLTF, ANLN, HMGB1, RPA2, RPA3, CDC7, WEE1, POLE2, CDC25B, SMC3, SMC1A, FANCG, FAF1, POLD3, H2AZ1, SAP30, SIN3A, RBBP7, RBBP4, CDK4, CCND1, MIR21, E2F2, ZNF655, E2F3, TFDP2, CDK6

Linked pathways: JNK cascade; G1/S transition of mitotic cell cycle; DNA damage response, signal transduction resulting in induction of apoptosis; histone H3-K9 methylation; DNA replication; regulation of cyclin-dependent protein kinase activity; DNA repair; cell cycle checkpoint; M/G1 transition of mitotic cell cycle; mitotic cell cycle; DNA replication checkpoint; G2/M transition of mitotic cell cycle; MAP kinase activity; growth factor activity; mitotic spindle organization
Diagram labels: Examples of RB-E2F Complexes inhibiting E2F-driven gene expression; Examples of RB-E2F Complexes promoting E2F-driven gene expression
References:
- Ji P et al. (2004) An Rb-Skp2-p27 pathway mediates acute cell cycle inhibition by Rb and is retained in a partial-penetrance Rb mutant. Mol Cell. PMID 15469821
- Welch PJ et al. (1993) A C-terminal protein-binding domain in the retinoblastoma protein regulates nuclear c-Abl tyrosine kinase in the cell cycle. Cell. PMID 8242749
- Welch PJ et al. (1995) Abrogation of retinoblastoma protein function by c-Abl through tyrosine kinase-dependent and -independent mechanisms. Mol Cell Biol. PMID 7565706
- Gabriely G et al. (2008) MicroRNA 21 promotes glioma invasion by targeting matrix metalloproteinase regulators. Mol Cell Biol. PMID 18591254
- Domínguez R et al. (1997) [Leukoencephalopathy: the frontier between what is reversible and what is persistent]. Rev Neurol. PMID 9528081
- Valeri N et al. (2010) MicroRNA-21 induces resistance to 5-fluorouracil by down-regulating human DNA MutS homolog 2 (hMSH2). Proc Natl Acad Sci U S A. PMID 21078976
- Garzon R et al. (2009) MicroRNA 29b functions in acute myeloid leukemia. Blood. PMID 19850741